Reaction: D-Glycero-D-altro-octulose 1,8-bisphosphate <-> Glycerone phosphate + D-Ribose 5-phosphate (SABIO-RK)

Oryctolagus cuniculus: fructose-bisphosphate aldolase (EC 4.1.2.13), ALDOA (P00883). Source: Synthesis and cleavage of octulose bisphosphates with liver and muscle aldolases (PMID 518100).
  D-Glycero-D-altro-octulose 1,8-bisphosphate => Glycerone phosphate + D-Ribose 5-phosphate; tissue muscle; recombinant; pH 7.6, 25 °C; concentration(D-Glycero-D-altro-octulose 1,8-bisphosphate) 1.5e-05 to 0.00014 M, concentration(unknown compound) 0.02404 mg/ml, Km(D-Glycero-D-altro-octulose 1,8-bisphosphate) 0.00025 M, Vmax 1.517e-05 mol s^-1 g^-1
  D-Ribose 5-phosphate + Glycerone phosphate => D-Glycero-D-altro-octulose 1,8-bisphosphate; tissue muscle; recombinant; pH 7.6, 25 °C; Km(D-Ribose 5-phosphate) 0.0166 M, concentration(D-Ribose 5-phosphate) 0 to 0.045 M, concentration(unknown compound) 0.088 mg/ml, Vmax 3.2e-05 mol s^-1 g^-1, concentration(Glycerone phosphate) 0.004 M
  D-Glycero-D-altro-octulose 1,8-bisphosphate => D-Ribose 5-phosphate + Glycerone phosphate; tissue muscle; Keq 0.00373 M
Oryctolagus cuniculus: fructose-bisphosphate aldolase (EC 4.1.2.13), ALDOB (P79226). Source: Synthesis and cleavage of octulose bisphosphates with liver and muscle aldolases (PMID 518100).
  D-Glycero-D-altro-octulose 1,8-bisphosphate => Glycerone phosphate + D-Ribose 5-phosphate; tissue liver; recombinant; pH 7.6, 25 °C; Km(D-Glycero-D-altro-octulose 1,8-bisphosphate) 5e-05 M, Vmax 1.517e-05 mol s^-1 g^-1, concentration(D-Glycero-D-altro-octulose 1,8-bisphosphate) 3e-06 to 0.00014 M, concentration(unknown compound) 0.02885 mg/ml
  Glycerone phosphate + D-Ribose 5-phosphate => D-Glycero-D-altro-octulose 1,8-bisphosphate; tissue liver; recombinant; pH 7.6, 25 °C; concentration(unknown compound) 0.096 mg/ml, Km(D-Ribose 5-phosphate) 0.005 M, concentration(D-Ribose 5-phosphate) 0 to 0.03 M, Vmax 2.367e-05 mol s^-1 g^-1, concentration(Glycerone phosphate) 0.004 M